Vicianose (cpd01142) in ModelSEED biochemistry

formula C11H20O10, charge 0, mass 312.0; SMILES OC1O[C@H](CO[C@@H]2OC[C@H](O)[C@H](O)[C@H]2O)[C@@H](O)[C@H](O)[C@H]1O; InChIKey QYNRIDLOTGRNML-ULAALWPKSA-N

Synonyms: 6-O-alpha-L-arabinopyranosyl-D-glucopyranose; O-alpha-L-Arabinopyranosyl-(1-6)-D-glucopyranose; O-alpha-L-Arabinopyranosyl-(1-6)-beta-D-glucopyranose; WURCS=2.0/2,2,1/[a2122h-1x_1-5][a211h-1a_1-5]/1-2/a6-b1; alpha-L-arabinopyranosyl-(1->-6)-beta-D-glucopyranose

KEGG C01625; MetaCyc VICIANOSE; ChEBI 16177

Formed in:
- H2O + (R)-Vicianin <=> Vicianose + MANDELONITRILE (rxn27441, EC 3.2.1.119)
- H2O + linalyl 6-O-alpha-L-arabinopyranosyl- beta-D-glucopyranoside => Vicianose + Linalools (rxn46870)
- H2O + (R)-vicianin <=> Vicianose + MANDELONITRILE (rxn48877)
Consumed in:
- Mandelonitrile + Vicianose <=> H2O + (R)-Vicianin (rxn02604, EC 3.2.1.119)